Ortholog: argininosuccinate lyase / amino-acid N-acetyltransferase
KEGG ortholog K14681
Symbol: argHA
EC: 4.3.2.1, 2.3.1.1

Reactions catalysed
  Acetyl-CoA + L-Glutamate <=> CoA + N-Acetyl-L-glutamate (R00259)
  N-(L-Arginino)succinate <=> Fumarate + L-Arginine (R01086)

Pathways
  Arginine biosynthesis (map00220)
  Alanine, aspartate and glutamate metabolism (map00250)
  Metabolic pathways (map01100)
  Biosynthesis of secondary metabolites (map01110)
  2-Oxocarboxylic acid metabolism (map01210)
  Biosynthesis of amino acids (map01230)

Modules
  Ornithine biosynthesis, glutamate => ornithine (M00028)
  Urea cycle (M00029)
  Arginine biosynthesis, ornithine => arginine (M00844)

Functional classification
  Enzymes > 2. Transferases > 2.3  Acyltransferases > 2.3.1  Transferring groups other than aminoacyl groups > 2.3.1.1  amino-acid N-acetyltransferase
  Enzymes > 4. Lyases > 4.3  Carbon-nitrogen lyases > 4.3.2  Amidine-lyases > 4.3.2.1  argininosuccinate lyase

Cross-references
  COG: COG0165 COG1246
  GO: 0004056 0004042

References
  Xu Y et al. Bioinformatic analysis of an unusual gene-enzyme relationship in the arginine biosynthetic pathway among marine gamma proteobacteria: implications concerning the formation of N-acetylated intermediates in prokaryotes. BMC Genomics 7:4 (2006) doi:10.1186/1471-2164-7-4
